9-O-Demethylhomolycorine
KEGG compound C12190

Properties:
  Formula: C17H19NO4
  Exact mass: 301.1314
  Mol weight: 301.34

Cross-references:
  CAS: 6879-81-8
  PubChem: 14336
  ChEBI: 31154
  KNApSAcK: C00024361 C00024387
  NIKKAJI: J406.762B
